# Pentosan + H2O <=> Pentosan + L-Arabinose
KEGG reaction R04938

## Equation
Pentosan + H2O <=> Pentosan + L-Arabinose

## Compounds
H2O (C00001, H2O)
L-Arabinose (C00259, C5H10O5)
Pentosan (C06016)

## Enzymes
(EC 3.2.1.-)

## Comment
Xylosidases(EC3.2.1.-)
